Taurine and hypotaurine metabolism in Natronomonas pharaonis
Subsystem of OptFlux repository model iOG654, a genome-scale metabolic model of Natronomonas pharaonis. It holds 1 reaction.
The model file names no subsystems; reactions are grouped by the subsystem or pathway that their identifiers have in BiGG, VMH, KEGG or MetaCyc, so a group may be only a fragment of its pathway.

1. Acetyl-CoA:orthophosphate acetyltransferase (R00230)
   Acetyl-CoA + Orthophosphate ⇌ CoA + Acetyl phosphate  (intracellular)